Ortholog: drug efflux transport system permease protein
KEGG ortholog K25181
Symbol: ybhS

## Functional classification
* KEGG Orthology (KO) > Brite Hierarchies > Protein families: signaling and cellular processes > Transporters
* Transporters > ABC transporters, prokaryotic type > ABC-2 type and other transporters > Drug efflux transporter

## Genes in model organisms
* Escherichia coli K-12 MG1655: ybhS

## Cross-references
* COG: COG0842
* TC: 3.A.1.105.15 3.A.1.105.20

## References
* Feng Z et al. A Putative Efflux Transporter of the ABC Family, YbhFSR, in Escherichia coli Functions in Tetracycline Efflux and Na(+)(Li(+))/H(+) Transport. Front Microbiol 11:556 (2020) doi:10.3389/fmicb.2020.00556
